Ligand: pexacerfont
Type: synthetic organic

Targets:
- CRF1 receptor [CRHR1] (antagonist; pIC50 6.5; human; PMID 28174066)
- CRF1 receptor [Crhr1] (antagonist; pIC50 6.9; rat; PMID 28174066)